Reaction: 3-hydroxyhexanoyl-CoA (MNXM10030) + NAD(+) (MNXM8) = NADH (MNXM10) + 3-oxohexanoyl-CoA (MNXM1104699)
Not balanced or not checked.

The same reaction in each source database:
- ModelSEED: NAD + 3-hydroxyhexanoyl-CoA = NADH + H+ + 3-Oxohexanoyl-CoA

Names: D-3-hydroxyacyl-CoA dehydrogenase; FOX2_7

Source identifiers: ModelSEED rxn12971
MetaNetX MNXR137252
